Reactions and enzymes of one metabolic pathway
- diaminobutyrate-pyruvate transaminase (EC 2.6.1.46); diaminobutyrate-2-oxoglutarate transaminase (EC 2.6.1.76); diaminobutyrate decarboxylase (EC 4.1.1.86): L-2,4-diaminobutanoate + 2-oxoglutarate = L-aspartate 4-semialdehyde + L-glutamate
   note: Ectoine biosynthesis reaction step1, EctB; natural substrates
   ids: KEGG R06977; MetaCyc R101-RXN; SABIO-RK 7483; BRENDA BR29484
- ectoine hydrolase (EC 3.5.4.44); ectoine synthase (EC 4.2.1.108): ectoine + H2O = (2S)-2-acetamido-4-aminobutanoate
   note: natural substrates
   ids: MetaCyc RXN-18397; BRENDA BR51991
-  (EC 1.2.1);  (EC 1.2.1.M5): L-Aspartate 4-semialdehyde + NAD+ + H2O <=> L-Aspartate + NADH + H+
   note: natural substrates
   ids: MetaCyc RXN-18427
- N2-acetyl-L-2,4-diaminobutanoate deacetylase (EC 3.5.1.125): (2S)-2-acetamido-4-aminobutanoate + H2O = L-2,4-diaminobutanoate + acetate
   note: natural substrates
   ids: MetaCyc RXN-18396; BRENDA BR51988
Gene names in square brackets are Swiss-Prot proteins with that EC number.

Pathway: ectoine degradation (MetaCyc pathway; reactions matched in BKMS-react)